# 4-Hydroxyifosfamide <=> 4-Ketoifosfamide
KEGG reaction R08291

Equation
4-Hydroxyifosfamide <=> 4-Ketoifosfamide

Compounds
4-Hydroxyifosfamide (C16553, C7H15Cl2N2O3P)
4-Ketoifosfamide (C16554, C7H13Cl2N2O3P)

Substrate-product pairs
4-Hydroxyifosfamide / 4-Ketoifosfamide (RC02268)

Pathways
Drug metabolism - cytochrome P450 (map00982)

Comment
unclear reaction
incomplete reaction
